Compound: epsilon-Rhodomycin T
KEGG compound C18640

[Properties]
Formula: C30H35NO11
Exact mass: 585.2210
Mol weight: 585.60

[Reactions]
epsilon-Rhodomycinone <=> epsilon-Rhodomycin T (R09336)
epsilon-Rhodomycin T + H2O <=> 15-Demethoxy-epsilon-rhodomycin + Methanol (R09337, EC 3.1.1.95)

[Pathways]
Biosynthesis of type II polyketide products (map01057)
Biosynthesis of secondary metabolites (map01110)

[Classification]
Lipids > PK  Polyketides > PK13 Aromatic polyketides > PK1305 Anthracyclinones

[Cross-references]
PubChem: 124489314
